Relations of Homo sapiens TEX264 in Comparative Toxicogenomics Database, through Pathway Commons
This database curates links between chemicals and genes. Its gene-to-gene pairs are inferred by rule, often only because both genes are linked to the same chemical, so the cited papers may not show a direct effect.

TEX264 has its expression controlled by NOG [PMID 27188386].
TEX264 is affected by 4,4'-sulfonyldiphenol [PMID 31945527]; Aflatoxin B2 alpha [PMID 30157460]; Arsenic [PMID 25304211]; CGP 52608 [PMID 28238834]; FR900359 [PMID 37730182]; acrolein [PMID 32699268]; aflatoxin B1 [PMID 30157460]; alpha-pinene [PMID 32699268]; atrazine [PMID 22378314]; benzo[a]pyrene [PMID 27901495, 30157460]; benzo[e]pyrene [PMID 30157460]; bisphenol A [PMID 29275510]; cadmium atom [PMID 35301059]; cisplatin [PMID 27392435]; copper(II) sulfate [PMID 19549813]; cyclosporin A [PMID 25562108]; dorsomorphin [PMID 27188386]; gallic acid [PMID 34408198]; ivermectin [PMID 32959892]; lead(0) [PMID 28903495]; methapyrilene [PMID 30157460]; ozone [PMID 32699268]; perfluorooctanoic acid [PMID 26879310]; phenylmercury acetate [PMID 26272509, 27188386]; sunitinib [PMID 31533062].
TEX264 is affected by valproic acid [PMID 23179753, 29154799]; volatile organic compound [PMID 32699268].
TEX264 is in a complex with RORA.